Mutation-caused aberrant Abeta to mAchR-Ca2+ -apoptotic pathway
KEGG network element N01001, Homo sapiens
Type: Variant

Definition:
APP* -> Abeta -> mAChR -> GNAQ -> PLCB -> IP3 -> ITPR -> Ca2+ -- MCU -> Ca2+(mito) -- MPTP -> CYCS

Steps:
Step 1: APP* leads to Abeta (Amyloid beta protein 42, Amyloid beta protein 40).
Step 2: Abeta activates mAChR (CHRM1, CHRM3, CHRM5).
Step 3: mAChR activates GNAQ.
Step 4: GNAQ activates PLCB (PLCB1, PLCB2, PLCB3, PLCB4).
Step 5: PLCB leads to IP3 (D-myo-Inositol 1, 4, 5-trisphosphate).
Step 6: IP3 activates ITPR (ITPR1, ITPR2, ITPR3).
Step 7: ITPR leads to Ca2+ (Calcium cation).
Step 8: Ca2+ is converted or moved to Ca2+(mito) (Calcium cation) by MCU.
Step 9: Ca2+(mito) binds MPTP (VDAC1, VDAC2, VDAC3, SLC25A4, SLC25A5, SLC25A6, SLC25A31).
Step 10: MPTP leads to CYCS.

Variants:
  351v1 (APP*)  APP mutation

Metabolites:
  Beta-amyloid protein 42 (C16515)
  Beta-amyloid protein 40 (C16514)
  D-myo-Inositol 1,4,5-trisphosphate (C01245)
  Calcium cation (C00076)
  Calcium cation (C00076)

Genes:
  APP; amyloid beta precursor protein (GeneID 351)
  CHRM1; cholinergic receptor muscarinic 1 (GeneID 1128)
  CHRM3; cholinergic receptor muscarinic 3 (GeneID 1131)
  CHRM5; cholinergic receptor muscarinic 5 (GeneID 1133)
  GNAQ; G protein subunit alpha q (GeneID 2776)
  PLCB1; phospholipase C beta 1 (GeneID 23236)
  PLCB2; phospholipase C beta 2 (GeneID 5330)
  PLCB3; phospholipase C beta 3 (GeneID 5331)
  PLCB4; phospholipase C beta 4 (GeneID 5332)
  ITPR1; inositol 1,4,5-trisphosphate receptor type 1 (GeneID 3708)
  ITPR2; inositol 1,4,5-trisphosphate receptor type 2 (GeneID 3709)
  ITPR3; inositol 1,4,5-trisphosphate receptor type 3 (GeneID 3710)
  MCU; mitochondrial calcium uniporter (GeneID 90550)
  VDAC1; voltage dependent anion channel 1 (GeneID 7416)
  VDAC2; voltage dependent anion channel 2 (GeneID 7417)
  VDAC3; voltage dependent anion channel 3 (GeneID 7419)
  SLC25A4; solute carrier family 25 member 4 (GeneID 291)
  SLC25A5; solute carrier family 25 member 5 (GeneID 292)
  SLC25A6; solute carrier family 25 member 6 (GeneID 293)
  SLC25A31; solute carrier family 25 member 31 (GeneID 83447)
  CYCS; cytochrome c, somatic (GeneID 54205)

Network maps:
  Alzheimer disease (nt06460)
  Pathways of neurodegeneration (nt06466)

Pathways:
  Alzheimer disease (hsa05010)

Diseases:
  Alzheimer disease (H00056)

References:
  Sushma and Mondal AC. Role of GPCR signaling and calcium dysregulation in Alzheimer's disease. Mol Cell Neurosci 101:103414 (2019) doi:10.1016/j.mcn.2019.103414
  Popugaeva E et al. Dysregulation of Intracellular Calcium Signaling in Alzheimer's Disease. Antioxid Redox Signal 29:1176-1188 (2018) doi:10.1089/ars.2018.7506
  Sanz-Blasco S et al. Mitochondrial Ca2+ overload underlies Abeta oligomers neurotoxicity providing an unexpected mechanism of neuroprotection by NSAIDs. PLoS One 3:e2718 (2008) doi:10.1371/journal.pone.0002718
